MNXR192478: reaction in the MetaNetX namespace

Reaction: 1-aci-nitro-2-(4-hydroxyphenyl)ethane + glutathione = (Z)-1-(glutathion-S-yl)-N-hydroxy-2-(4-hydroxyphenyl)ethan-1-imine + H2O
Mass and charge balanced.
Compounds:
- 1-aci-nitro-2-(4-hydroxyphenyl)ethane (MNXM1107169; chebi:136446), C8H9NO3, charge 0, SMILES [O-][N+](O)=CCC1=CC=C(O)C=C1
- glutathione (MNXM490899; chebi:57925), C10H16N3O6S, charge -1, SMILES [NH3+][C@@H](CCC(=O)N[C@@H](CS)C(=O)NCC(=O)[O-])C(=O)[O-]
- (Z)-1-(glutathion-S-yl)-N-hydroxy-2-(4-hydroxyphenyl)ethan-1-imine (MNXM818488; metacycM:CPD-20051), C18H23N4O8S, charge -1, SMILES [NH3+][C@@H](CCC(=O)N[C@@H](CS/C(CC1=CC=C(O)C=C1)=N\O)C(=O)NCC(=O)[O-])C(=O)[O-]
- H2O (WATER; mnx:WATER), H2O, charge 0, SMILES [H]O[H]

The same reaction in each source database:
- MetaCyc RXN-18757: 1-aci-nitro-2-(4-hydroxyphenyl)ethane + glutathione => (Z)-1-(glutathion-S-yl)-N-hydroxy-2-(4-hydroxyphenyl)ethan-1-imine + H2O
